Candidate Homo sapiens genes, from OCR of the figure and alias matching: ADIPOR1, ADIPOR2, TWIST1

Caption: Schematic illustration of the angiogenic signaling pathway in lean vs. obese lungs. Schematic illustration showing that angiogenesis and regenerative lung growth after unilateral PNX mediated by adiponectin-TWIST1-VEGF/VEGFR2 signaling are inhibited in Lepob/ob obese mice; post-PNX increases in the levels of adiponectin, TWIST1, VEGF, and VEGFR2 are suppressed in Lepob/ob obese mice
Paper: Inhibition of angiogenesis and regenerative lung growth in Lepob/ob mice through adiponectin-VEGF/VEGFR2 signaling. Tendai Hunyenyiwa, et al. Front Cardiovasc Med. 2024;11(NA). PMC11521822, F6
Pathway figure: The angiogenic signaling pathway in lean vs
